Relations of Homo sapiens FGFR1OP2 in Comparative Toxicogenomics Database, through Pathway Commons
Pathway Commons computed the links between genes from records about chemicals. Many just mean that two genes share a chemical or a treatment in the cited papers.

FGFR1OP2 has its state changed by ABCB1 [PMID 25728017, 28903495]; ALAD [PMID 16341691, 19515364, 20510440, 28903495, 30025905, 30081045]; ALDH2 [PMID 28212632, 28903495]; BACH1 [PMID 28903495, 36096218]; GCLM [PMID 25728017, 28903495]; GSTT1 [PMID 25728017, 28903495]; HECTD4 [PMID 28212632, 28903495]; MT2A [PMID 22005883, 28903495]; MYL2 [PMID 28212632, 28903495]; SLC11A2 [PMID 25483413, 28903495]; SLC4A7 [PMID 17687451, 28903495]; STIM1 [PMID 24953315, 28903495]; TRPC1 [PMID 24953315, 28903495]; VDR [PMID 19515364, 20692022, 23433214, 28903495].
FGFR1OP2 is affected by Arsenic [PMID 25304211]; Arsenic Trioxide [PMID 20458559]; Copper [PMID 20971185]; Resveratrol [PMID 23557933]; aflatoxin B1 [PMID 27153756]; amiodarone [PMID 19774075]; benzo[a]pyrene [PMID 27901495]; benzo[a]pyrene diol epoxide I [PMID 20018196]; bisphenol A [PMID 22576693, 29275510, 33376534]; bortezomib [PMID 20977926]; cyclosporin A [PMID 20106945, 25562108]; dicrotophos [PMID 28302478]; hydrogen peroxide [PMID 18951874]; lead(0) [PMID 28903495]; methyl methanesulfonate [PMID 23649840]; methylarsonous acid [PMID 24625837]; methylparaben [PMID 31745603]; paracetamol [PMID 21420995, 25458485]; perfluorohexanesulfonic acid [PMID 25812627]; perfluorooctane-1-sulfonic acid [PMID 25812627]; perfluorooctanoic acid [PMID 25812627]; quercetin [PMID 30152185]; sunitinib [PMID 31533062]; testosterone [PMID 33359661]; thimerosal [PMID 27188386].
FGFR1OP2 is affected by trichostatin A [PMID 28542535]; urethane [PMID 28818685]; valproic acid [PMID 23179753, 27188386, 28001369, 29154799]; vorinostat [PMID 27188386].